Target: SLC22A23
Organism: Homo sapiens
Identifier: A1A5C7
Protein name: Solute carrier family 22 member 23

Regulation collected from pathway and interaction resources:
1. E2F4 (Transcription factor E2F4) regulates transcription of SLC22A23 [HTRIdb; PMID 17531812]

Intercellular roles and location: cell surface, intracellular, receptor, transmembrane, transporter